Complex: Lymphopoietin receptor-Tslp complex
Organism: Mus musculus
Source: CORUM 5.0

Subunits:
Crlf2
Il7r
Tslp